Caption: Synthesis of novobiocin-based urea analogs.
Paper: Novobiocin Analogs That Inhibit the MAPK Pathway. Jessica A. Hall, et al. J Med Chem. ;59(3):925-933. PMC5444390, S1
Pathway figure: Synthesis of novobiocin-based urea analogs
